# Mutation-inactivated MC2R to ACTH-cortisol signaling pathway
KEGG network element N00299, Homo sapiens
Type: Variant

[Definition]
ACTH // (MC2R*+MRAP) // GNAS

[Steps]
1. ACTH (POMC) has lost its interaction with (MC2R*+MRAP).
2. (MC2R*+MRAP) has lost its interaction with GNAS.

[Variants]
* 4158v1 (MC2R*)  MC2R mutation

[Genes]
* POMC; proopiomelanocortin (GeneID 5443)
* MC2R; melanocortin 2 receptor (GeneID 4158)
* MRAP; melanocortin 2 receptor accessory protein (GeneID 56246)
* GNAS; GNAS complex locus (GeneID 2778)

[Network maps]
* CRH-ACTH-cortisol signaling (nt06310)

[Diseases]
* Familial glucocorticoid deficiency (H00256)

[References]
* Chung TT et al. The majority of adrenocorticotropin receptor (melanocortin 2 receptor) mutations found in familial glucocorticoid deficiency type 1 lead to defective trafficking  of the receptor to the cell surface. J Clin Endocrinol Metab 93:4948-54 (2008) doi:10.1210/jc.2008-1744
* Meimaridou E et al. Familial glucocorticoid deficiency: New genes and mechanisms. Mol Cell Endocrinol 371:195-200 (2013) doi:10.1016/j.mce.2012.12.010
* Metherell LA et al. The genetics of ACTH resistance syndromes. Best Pract Res Clin Endocrinol Metab 20:547-60 (2006) doi:10.1016/j.beem.2006.09.002
